iBWG_1329: Biomass and maintenance functions
Organism: Escherichia coli BW2952
4 reactions and 2 genes.

reaction | equation | compartment | EC | gene rule | PMID
E. coli biomass objective function (iJO1366) - WT - with 53.95 GAM estimate | 0.000223 10-Formyltetrahydrofolate [cytosol] + 0.000223 2-Demethylmenaquinol 8 [cytosol] + 2.5e-05 [2Fe-2S] iron-sulfur cluster [cytosol] + 0.000248 [4Fe-4S] iron-sulfur cluster [cytosol] + 0.000223 5-Methyltetrahydrofolate [cytosol] + 0.000279 Acetyl-CoA [cytosol] + 0.000223 Adenosylcobalamin [cytosol] + 0.499149 L-Alanine [cytosol] + 0.000223 S-Adenosyl-L-methionine [cytosol] + 0.28742 L-Arginine [cytosol] + 0.234232 L-Asparagine [cytosol] + 0.234232 L-Aspartate [cytosol] + 54.12 ATP [cytosol] + 0.000116 Bis-molybdopterin guanine dinucleotide [cytosol] + 2e-06 Biotin [cytosol] + 0.004952 Calcium [cytosol] + 0.000223 Chorismate [cytosol] + 0.004952 Chloride [cytosol] + 0.002944 Cardiolipin (tetrahexadecanoyl, n-C16:0) [periplasm] + 0.00229 Cardiolipin (tetrahexadec-9-enoyl, n-C16:1) [periplasm] + 0.00118 Cardiolipin (tetraoctadec-11-enoyl, n-C18:1) [periplasm] + 0.000168 CoA [cytosol] + 2.4e-05 Co2+ [cytosol] + 0.008151 Core oligosaccharide lipid A [extracellular space] + 0.129799 CTP [cytosol] + 0.000674 Copper [cytosol] + 0.088988 L-Cysteine [cytosol] + 0.024805 DATP [cytosol] + 0.025612 DCTP [cytosol] + 0.025612 DGTP [cytosol] + 0.024805 DTTP [cytosol] + 0.000223 Enterochelin [cytosol] + 0.000223 FAD [cytosol] + 0.006388 Fe2+ [cytosol] + 0.007428 Iron (Fe3+) [cytosol] + 0.255712 L-Glutamine [cytosol] + 0.255712 L-Glutamate [cytosol] + 0.595297 Glycine [cytosol] + 0.154187 Glycogen [cytosol] + 0.000223 Reduced glutathione [cytosol] + 0.209121 GTP [cytosol] + 48.7529 H2O [cytosol] + 0.000223 Heme O [cytosol] + 0.092056 L-Histidine [cytosol] + 0.282306 L-Isoleucine [cytosol] + 0.18569 Potassium [cytosol] + 0.437778 L-Leucine [cytosol] + 3e-06 Lipoate (protein bound) [cytosol] + 0.333448 L-Lysine [cytosol] + 3.1e-05 Malonyl CoA [cytosol] + 0.149336 L-Methionine [cytosol] + 0.008253 Magnesium [cytosol] + 0.000223 5,10-Methylenetetrahydrofolate [cytosol] + 0.000658 Manganese [cytosol] + 7e-06 Molybdate [cytosol] + 7e-06 Molybdopterin cytosine dinucleotide [cytosol] + 7e-06 Molybdopterin guanine dinucleotide [cytosol] + 0.000223 Menaquinol 8 [cytosol] + 0.001345 Two linked disacharide tripeptide murein units (uncrosslinked, middle of chain) [periplasm] + 0.000605 Two disacharide linked murein units, tripeptide crosslinked tetrapeptide (A2pm->D-ala) (middle of chain) [periplasm] + 0.005381 Two linked disacharide tetrapeptide murein units (uncrosslinked, middle of chain) [periplasm] + 0.005448 Two disacharide linked murein units, tetrapeptide corsslinked tetrapeptide (A2pm->D-ala) (middle of chain) [periplasm] + 0.000673 Three disacharide linked murein units (tetrapeptide crosslinked tetrapeptide (A2pm->D-ala) & tetrapeptide corsslinked tetrapeptide (A2pm->D-ala)) (middle of chain) [periplasm] + 0.001787 NAD+ [cytosol] + 4.5e-05 NADH [cytosol] + 0.000112 NADP+ [cytosol] + 0.000335 NADPH [cytosol] + 0.012379 Ammonium [cytosol] + 0.000307 Nickel [cytosol] + 0.012366 Phosphatidylethanolamine (dihexadecanoyl, n-C16:0) [cytosol] + 0.031798 Phosphatidylethanolamine (dihexadecanoyl, n-C16:0) [periplasm] + 0.009618 Phosphatidylethanolamine (dihexadec-9enoyl, n-C16:1) [cytosol] + 0.024732 Phosphatidylethanolamine (dihexadec-9enoyl, n-C16:1) [periplasm] + 0.004957 Phosphatidylethanolamine (dioctadec-11-enoyl, n-C18:1) [cytosol] + 0.012747 Phosphatidylethanolamine (dioctadec-11-enoyl, n-C18:1) [periplasm] + 0.005707 Phosphatidylglycerol (dihexadecanoyl, n-C16:0) [cytosol] + 0.004892 Phosphatidylglycerol (dihexadecanoyl, n-C16:0) [periplasm] + 0.004439 Phosphatidylglycerol (dihexadec-9-enoyl, n-C16:1) [cytosol] + 0.003805 Phosphatidylglycerol (dihexadec-9-enoyl, n-C16:1) [periplasm] + 0.002288 Phosphatidylglycerol (dioctadec-11-enoyl, n-C18:1) [cytosol] + 0.001961 Phosphatidylglycerol (dioctadec-11-enoyl, n-C18:1) [periplasm] + 0.180021 L-Phenylalanine [cytosol] + 0.000223 Protoheme [cytosol] + 0.214798 L-Proline [cytosol] + 0.03327 Putrescine [cytosol] + 0.000223 Pyridoxal 5'-phosphate [cytosol] + 0.000223 Ubiquinol-8 [cytosol] + 0.000223 Riboflavin [cytosol] + 0.209684 L-Serine [cytosol] + 0.000223 Siroheme [cytosol] + 0.004126 Sulfate [cytosol] + 0.006744 Spermidine [cytosol] + 9.8e-05 Succinyl-CoA [cytosol] + 0.000223 5,6,7,8-Tetrahydrofolate [cytosol] + 0.000223 Thiamine diphosphate [cytosol] + 0.246506 L-Threonine [cytosol] + 0.055234 L-Tryptophan [cytosol] + 0.133993 L-Tyrosine [cytosol] + 5.5e-05 Undecaprenyl diphosphate [cytosol] + 0.140101 UTP [cytosol] + 0.411184 L-Valine [cytosol] + 0.000324 Zinc [cytosol] => 53.95 ADP [cytosol] + 53.95 H+ [cytosol] + 53.9459 Phosphate [cytosol] + 0.749831 Diphosphate [cytosol] | several | - | - | -
E. coli biomass objective function (iJO1366) - core - with 53.95 GAM estimate | 0.000223 10-Formyltetrahydrofolate [cytosol] + 2.6e-05 [2Fe-2S] iron-sulfur cluster [cytosol] + 0.000223 2-Octaprenyl-6-hydroxyphenol [cytosol] + 0.00026 [4Fe-4S] iron-sulfur cluster [cytosol] + 0.513689 L-Alanine [cytosol] + 0.000223 S-Adenosyl-L-methionine [cytosol] + 0.295792 L-Arginine [cytosol] + 0.241055 L-Asparagine [cytosol] + 0.241055 L-Aspartate [cytosol] + 54.1248 ATP [cytosol] + 0.000122 Bis-molybdopterin guanine dinucleotide [cytosol] + 2e-06 Biotin [cytosol] + 0.005205 Calcium [cytosol] + 0.005205 Chloride [cytosol] + 0.000576 CoA [cytosol] + 2.5e-05 Co2+ [cytosol] + 0.133508 CTP [cytosol] + 0.000709 Copper [cytosol] + 0.09158 L-Cysteine [cytosol] + 0.026166 DATP [cytosol] + 0.027017 DCTP [cytosol] + 0.027017 DGTP [cytosol] + 0.026166 DTTP [cytosol] + 0.000223 FAD [cytosol] + 0.006715 Fe2+ [cytosol] + 0.007808 Iron (Fe3+) [cytosol] + 0.26316 L-Glutamine [cytosol] + 0.26316 L-Glutamate [cytosol] + 0.612638 Glycine [cytosol] + 0.215096 GTP [cytosol] + 48.6015 H2O [cytosol] + 0.094738 L-Histidine [cytosol] + 0.290529 L-Isoleucine [cytosol] + 0.195193 Potassium [cytosol] + 0.019456 KDO(2)-lipid IV(A) [extracellular space] + 0.450531 L-Leucine [cytosol] + 0.343161 L-Lysine [cytosol] + 0.153686 L-Methionine [cytosol] + 0.008675 Magnesium [cytosol] + 0.000223 5,10-Methylenetetrahydrofolate [cytosol] + 0.000691 Manganese [cytosol] + 7e-06 Molybdate [cytosol] + 0.013894 Two disacharide linked murein units, pentapeptide crosslinked tetrapeptide (A2pm->D-ala) (middle of chain) [periplasm] + 0.001831 NAD+ [cytosol] + 0.000447 NADP+ [cytosol] + 0.013013 Ammonium [cytosol] + 0.000323 Nickel [cytosol] + 0.017868 Phosphatidylethanolamine (dihexadecanoyl, n-C16:0) [cytosol] + 0.045946 Phosphatidylethanolamine (dihexadecanoyl, n-C16:0) [periplasm] + 0.054154 Phosphatidylethanolamine (dihexadec-9enoyl, n-C16:1) [cytosol] + 0.02106 Phosphatidylethanolamine (dihexadec-9enoyl, n-C16:1) [periplasm] + 0.185265 L-Phenylalanine [cytosol] + 0.000223 Protoheme [cytosol] + 0.221055 L-Proline [cytosol] + 0.000223 Pyridoxal 5'-phosphate [cytosol] + 0.000223 Riboflavin [cytosol] + 0.215792 L-Serine [cytosol] + 0.000223 Siroheme [cytosol] + 0.004338 Sulfate [cytosol] + 0.000223 5,6,7,8-Tetrahydrofolate [cytosol] + 0.000223 Thiamine diphosphate [cytosol] + 0.253687 L-Threonine [cytosol] + 0.056843 L-Tryptophan [cytosol] + 0.137896 L-Tyrosine [cytosol] + 5.5e-05 Undecaprenyl diphosphate [cytosol] + 0.144104 UTP [cytosol] + 0.423162 L-Valine [cytosol] + 0.000341 Zinc [cytosol] => 53.95 ADP [cytosol] + 53.95 H+ [cytosol] + 53.9457 Phosphate [cytosol] + 0.773903 Diphosphate [cytosol] | several | - | - | -
ATP maintenance requirement | ATP + H2O => ADP + H+ + Phosphate | cytosol | 3.6.1.5, 3.6.3.34, 3.6.3.20, 3.6.3.53, 3.6.3.8, 3.6.3.32, 3.6.4.12, 3.6.3.48, 3.6.3.40, 3.6.3.9, 3.6.3.23, 3.6.3.22, 3.6.3.54, 3.6.3.1, 3.6.1.8, 3.6.3.29, 3.6.3.17, 3.6.3.50, 3.6.3.39, 3.6.3.19, 3.6.3.4, 3.6.3.35, 3.6.3.16, 3.6.4.4, 3.6.3.37, 3.6.4.8, 3.6.3.31, 3.6.3.6, 3.6.4.5, 3.6.3.52, 3.6.3.2, 3.6.3.14, 3.6.3.51, 3.6.3.25, 3.6.3.38, 3.6.3.33, 3.6.3.43, 3.6.4.10, 3.6.4.13, 3.6.3.3, 3.6.3.10, 3.6.3.24, 3.6.3.44, 3.6.3.15, 3.6.3.5, 3.6.1.3, 3.6.1.15, 3.6.4.2, 3.6.4.3, 3.6.3.42, 3.6.3.11, 3.6.3.28, 3.6.3.30, 3.6.4.1, 3.6.4.11, 3.6.3.47, 3.6.4.6, 3.6.3.36, 3.6.3.21, 3.6.3.12, 3.6.3.18, 3.6.3.26, 3.6.3.27, 3.6.3.7, 3.6.4.9, 3.6.4.7, 3.6.3.46, 3.6.3.41, 3.6.3.49 | - | -
Nucleoside-triphosphatase (ATP) | ATP + H2O => ADP + H+ + Phosphate | cytosol | 3.6.1.5, 3.6.3.34, 3.6.3.20, 3.6.3.53, 3.6.3.8, 3.6.3.32, 3.6.4.12, 3.6.3.48, 3.6.3.40, 3.6.3.9, 3.6.3.23, 3.6.3.22, 3.6.3.54, 3.6.3.1, 3.6.1.8, 3.6.3.29, 3.6.3.17, 3.6.3.50, 3.6.3.39, 3.6.3.19, 3.6.3.4, 3.6.3.35, 3.6.3.16, 3.6.4.4, 3.6.3.37, 3.6.4.8, 3.6.3.31, 3.6.3.6, 3.6.4.5, 3.6.3.52, 3.6.3.2, 3.6.3.14, 3.6.3.51, 3.6.3.25, 3.6.3.38, 3.6.3.33, 3.6.3.43, 3.6.4.10, 3.6.4.13, 3.6.3.3, 3.6.3.10, 3.6.3.24, 3.6.3.44, 3.6.3.15, 3.6.3.5, 3.6.1.3, 3.6.1.15, 3.6.4.2, 3.6.4.3, 3.6.3.42, 3.6.3.11, 3.6.3.28, 3.6.3.30, 3.6.4.1, 3.6.4.11, 3.6.3.47, 3.6.4.6, 3.6.3.36, 3.6.3.21, 3.6.3.12, 3.6.3.18, 3.6.3.26, 3.6.3.27, 3.6.3.7, 3.6.4.9, 3.6.4.7, 3.6.3.46, 3.6.3.41, 3.6.3.49 | BWG_RS02905 or BWG_RS21455 | -